Curated chemical-gene interactions, Comparative Toxicogenomics Database
Organism: Cricetulus griseus

Interactions in context:
- the compound binds to and results in decreased activity of P2RY1 protein (PMID 14742736)

Compound: N(6)-methyl-2'-deoxyadenosine 3',5'-diphosphate (MeSH C111914)
